Ankrd26 (MGI:MGI:1917887)
Organism: Mus musculus
Type: Gene Ontology causal activity model

Annotated activities:
- Ankrd26 acts causally upstream of or within regulation of fatty acid metabolic process [mutant phenotype: PMID 18162531]
- Ankrd26 acts causally upstream of or within negative regulation of organ growth [mutant phenotype: PMID 18162531]
- Ankrd26 acts causally upstream of or within negative regulation of insulin receptor signaling pathway [mutant phenotype: PMID 21842266]
- Ankrd26 acts causally upstream of or within regulation of lipid metabolic process [mutant phenotype: PMID 18162531]
- Ankrd26 acts causally upstream of or within negative regulation of fat cell differentiation [mutant phenotype: PMID 21669876]
- Ankrd26 acts causally upstream of or within negative regulation of ERK1 and ERK2 cascade [mutant phenotype: PMID 21669876]
- Ankrd26 acts causally upstream of or within negative regulation of multicellular organism growth [mutant phenotype: PMID 18162531]
- Ankrd26 acts causally upstream of or within regulation of feeding behavior [mutant phenotype: PMID 18162531]
- Ankrd26 acts causally upstream of or within glucose homeostasis [mutant phenotype: PMID 21842266]
- Ankrd26 has protein binding; input Eef1a1 [physical interaction: PMID 21689717]
Other statements:
- Ankrd26 (located in actin cytoskeleton) [direct assay: PMID 18162531]